Reaction catalysed:
- geranylgeranyl diphosphate + H2O = (13E)-labda-7,13-dien-15-ol + diphosphate
Rhea reactions: geranylgeranyl diphosphate + H2O = (13E)-labda-7,13-dien-15-ol + diphosphate (RHEA:32075)
Cofactors recorded on its proteins: Mg(2+) (1)
Pathways recorded on its proteins:
- Secondary metabolite biosynthesis; terpenoid biosynthesis (1)

Swiss-Prot proteins (1 in 1 organisms):
- Selaginella moellendorffii (Gemmiferous spikemoss) (Kungiselaginella moellendorffii): SELMODRAFT_120716 (G1DGI7)

This is EC 3.1.7.10, (13E)-labda-7,13-dien-15-ol synthase.
Other names: labda-7,13E-dien-15-ol synthase
Class: Hydrolases (EC 3.-.-.-) > Acting on ester bonds (EC 3.1.-.-) > Diphosphoric monoester hydrolases (EC 3.1.7.-)
Comments:
- The enzyme from the lycophyte Selaginella moellendorffii is bifunctional, initially forming (13E)-labda-7,13-dien-15-yl diphosphate, which is hydrolyzed to the alcohol.
